Relations of Homo sapiens BCAT2 in Recon X, through Pathway Commons
These relations were computed from reaction records, so a cited paper may support only one of the underlying steps.

BCAT2 catalyses a step that follows the step catalysed by ABAT [PMID 6933702, 7721088, 9165094, 10407778, 11170829, 15304357]; ACO1 [PMID 6933702, 8087205, 9165094]; ACO2 [PMID 6933702, 8087205, 9165094]; ACSS1 [PMID 1286669, 2211729, 6933702, 9165094]; ACSS2 [PMID 1286669, 2211729, 6933702, 9165094]; ALDH4A1 [PMID 454616, 2088925, 6933702, 8621661, 9165094, 9700195 and 1 more]; FASN [PMID 4424886, 4441366, 5099217, 6933702, 8329439, 9165094 and 4 more]; GLUD2 [PMID 3368458, 6933702, 9165094, 12324473]; GOT2 [PMID 754189, 1973834, 3346220, 4052435, 6930651, 6933702 and 7 more]; IDH1 [PMID 6933702, 9165094, 9866202, 11170829, 15173171, 16489927]; IDH2 [PMID 11969, 6933702, 8187868, 9165094, 9866202, 11170829 and 10 more]; IDH3A [PMID 4336621, 6933702, 9165094, 10601238, 11264579, 12269802 and 6 more]; IDH3B [PMID 4336621, 6933702, 9165094, 10601238, 11264579, 12269802 and 6 more]; IDH3G [PMID 4336621, 6933702, 9165094, 10601238, 11264579, 12269802 and 6 more]; MAN1C1 [PMID 319948, 894284, 3003502, 4436326, 5114531, 6933702 and 1 more]; OAT [PMID 1737786, 6819292, 6933702, 9165094, 9514741, 11264579 and 1 more]; SLC25A11 [PMID 6933702, 9165094, 14598172]; SLC25A12 [PMID 6933702, 9165094, 14598172]; SLC25A13 [PMID 6933702, 9165094, 14598172]; SLC25A18 [PMID 6933702, 9165094, 14598172]; SLC25A21 [PMID 6933702, 9165094, 11083877]; SLC25A22 [PMID 6933702, 9165094, 14598172]; TAT [PMID 1973834, 6933702, 9165094].
BCAT2 catalyses a step that precedes the step catalysed by ABAT [PMID 6933702, 7721088, 9165094, 10407778, 11170829, 15304357]; ABCD1 [PMID 6933702, 9165094, 14598172]; ACO1 [PMID 6933702, 8087205, 9165094]; ACO2 [PMID 6933702, 8087205, 9165094]; ACSS1 [PMID 1286669, 2211729, 6933702, 9165094]; ACSS2 [PMID 1286669, 2211729, 6933702, 9165094]; ALDH18A1 [PMID 6933702, 9165094, 10037775, 11264579, 12269802]; ALDH4A1 [PMID 454616, 2088925, 6933702, 9165094, 15663181]; BCKDHA [PMID 1429740, 2188967, 2365818, 2914958, 6933702, 7918575 and 8 more]; BCKDHB [PMID 1429740, 2188967, 2365818, 2914958, 6933702, 7918575 and 8 more]; DBT [PMID 1429740, 2188967, 2365818, 2914958, 6933702, 7918575 and 8 more]; DLD [PMID 1429740, 1542694, 2188967, 2365818, 2914958, 6933702 and 9 more]; DLST [PMID 1542694, 6933702, 9165094]; FASN [PMID 4424886, 4441366, 5099217, 6933702, 8329439, 9165094 and 4 more]; FPGS [PMID 1409616, 6933702, 8662720, 9165094, 10777604, 11170829 and 2 more]; GLUD2 [PMID 3368458, 6933702, 9165094, 12324473]; GOT2 [PMID 754189, 1973834, 3346220, 4052435, 6930651, 6933702 and 7 more]; IDH1 [PMID 6933702, 9165094, 9866202, 16489927]; IDH2 [PMID 6933702, 8187868, 9165094, 9866202, 12234803, 16489927]; NAGS [PMID 6933702, 7126172, 9165094, 11170829, 11264579, 12269802 and 2 more]; OAT [PMID 1737786, 6819292, 6933702, 9165094, 9514741, 11264579 and 1 more]; OGDH [PMID 1542694, 6933702, 9165094]; PDHX [PMID 1542694, 6933702, 9165094]; SLC25A11 [PMID 6933702, 9165094, 14598172]; SLC25A12 [PMID 6933702, 9165094, 14598172].
BCAT2 catalyses a step that precedes the step catalysed by SLC25A13 [PMID 6933702, 9165094, 14598172]; SLC25A18 [PMID 6933702, 9165094, 14598172]; SLC25A21 [PMID 6933702, 9165094, 11083877]; SLC25A22 [PMID 6933702, 9165094, 14598172]; TAT [PMID 1973834, 6933702, 9165094].
BCAT2 controls consumption of 2-oxoglutarate(2-) [PMID 6933702, 9165094, 11170829, 11264579, 12269802]; 3-methyl-2-oxobutanoate [PMID 6933702, 9165094]; 3-methyl-2-oxovalerate [PMID 6933702, 9165094]; 4-methyl-2-oxopentanoate [PMID 6933702, 9165094]; L-glutamate(1-) [PMID 6933702, 9165094]; L-isoleucine [PMID 6933702, 9165094]; L-leucine [PMID 6933702, 9165094]; L-valine [PMID 6933702, 9165094].
BCAT2 controls production of 2-oxoglutarate(2-) [PMID 6933702, 9165094]; 3-methyl-2-oxobutanoate [PMID 6933702, 9165094, 11264579, 12269802]; 3-methyl-2-oxovalerate [PMID 6933702, 9165094, 11264579, 12269802]; 4-methyl-2-oxopentanoate [PMID 6933702, 9165094, 11264579, 12269802]; L-glutamate(1-) [PMID 6933702, 9165094, 11170829, 11264579, 12269802]; L-isoleucine [PMID 6933702, 9165094]; L-leucine [PMID 6933702, 9165094]; L-valine [PMID 6933702, 9165094].